MNXR192224: 3-oxo-stearoyl-[acyl-carrier protein] synthase

Reaction: CO2 (MNXM13) + O-(S-3-oxooctadecanoylpantetheine-4'-phosphoryl)-L-serine residue (MNXM725967) + a soluble [acyl-carrier protein] (MNXM740695) = H(+) (MNXM1) + O-(S-hexadecanoylpantetheine-4'-phosphoryl)-L-serine residue (MNXM728537) + a malonyl-[acp] (MNXM731939)
Mass and charge balanced.
EC numbers: 2.3.1.41 (beta-ketoacyl-[acyl-carrier-protein] synthase I)

The same reaction in each source database:
- MetaCyc RXN-9632 (3-oxo-stearoyl-[acyl-carrier protein] synthase): a palmitoyl-[acp] + a malonyl-[acp] + H+ => a 3-oxooctadecanoyl-[acp] + CO2 + a soluble [acyl-carrier protein]
